RPB10 (SGD:S000005736)
GO-CAM causal activity model. Organism: Saccharomyces cerevisiae S288C.

Annotated activities:
- RPB10 acts in transcription by RNA polymerase II [PMID 17179178]
- RPB10 acts in transcription by RNA polymerase I [PMID 10085073]
- RPB10 acts in tRNA transcription by RNA polymerase III [PMID 3905793]
- RPB10 has zinc ion binding [PMID 1748681]
Other statements:
- RPB10 (contributes to DNA-directed RNA polymerase activity) [PMID 3905793]
- RPB10 (contributes to DNA-directed RNA polymerase activity) [PMID 8288647]
- RPB10 (contributes to DNA-directed RNA polymerase activity) [PMID 9837969]
- RPB10 (contributes to RNA-directed RNA polymerase activity) [PMID 18004386]
- RPB10 (part of RNA polymerase I complex) [PMID 9837969]
- RPB10 (part of RNA polymerase II, core complex) [PMID 1748681]
- RPB10 (part of RNA polymerase III complex) [PMID 1748681]